Updated PCOS network: network depicting the associations (connecting lines) of PCOS-relevant genes/gene products (nodes)
Polycystic Ovary Syndrome and Ferroptosis: Following Ariadne’s Thread. Styliani Geronikolou, et al. Biomedicines. 2024 Oct;12(10). PMC11505293, F2

The updated PCOS network: network depicting the associations (connecting lines) of PCOS-relevant genes/gene products (nodes). Over-represented KEGG pathways: FPT (red), ovarian steroidogenesis (blue), AGE-RAGE signaling pathway in diabetic complications (light green), aldosterone-regulated sodium reabsorption (mauve), prolactin signaling pathway (dark gray), type II diabetes mellitus (yellow), insulin resistance (magenta), FoxO signaling pathway (olive green), TGF-beta signaling pathway (pastel pink), cellular senescence (turquoise), non-alcoholic fatty liver disease (pale green), endocrine resistance (pale orange), apoptosis (light buff), GnRH secretion (light gray), pathways in cancer (brown), and neuroactive ligand–receptor interaction (blue-gray). The nodes that are not over-represented are marked in white

Candidate Homo sapiens genes, from OCR of the figure and alias matching: KISS1, KISS1R, CGA, GNRHR, FSHB, HHEX, BMP15, AMHR2, AMH, GHSR, FTO, LDLR, GLP2R, AVP, DPP4, NOX1, GOT1, PCBP1, GCG, GATA4, TCF7L2, ITGB1, TRIM4, CCK, IRF1, CYP19A1, PCBP2, SHBG, DCN, AGT, CYP21A2, CYP17A1, ACE, GPT, SULT2A1, INS, TLR4, ESR2, IRS2, TFRC, SLC11A2, TOX3, NEDD4L, ACE2, TNF, DLG2, ACVR1B, KCNA4, ZBTB16, ERBB4, EP300, HAMP, FTL, BCL2, ACTB, IL1B, IL1A, ARPC1A, NCOR1, PTEN, G6PD, NFKB1, CXCL8, PRDM2, UNC5C, DCTN1, PTPN11, HSPA5, MAPK8, TP53, NFE2L2, KDM1A, PINK1, SOD2, SETDB1, MUC1, SIRT3, FANCC, BCL2L11, CAPN1, RPS9, KRR1, TRIM28, PHF21A, TET1, TET2, ZNF41, XRCC1, MUC7, SLC7A11, FTSJ1, ZNF197, RAD50, NEIL2, ZSCAN20, GALNT14, THADA, ZKSCAN5, MAPRE1, GPX4, GSTA1, BYSL, CAST, TROAP, GSTA2, ACSL4, MGLL, CNR1, CAPN10, ASCL4, FBN3
